Signalling family: CLEC signalling
Organism: Homo sapiens
Source: CellChatDB v2

Ligand -> receptor pairs (+ joins subunits):
CLEC2D -> KLRB1 (cell-cell contact; PMID 24223577)
CLEC2A -> KLRB1 (cell-cell contact; PMID 24223577)
CLEC2B -> KLRB1 (cell-cell contact; PMID 24223577)
CD69 -> KLRB1 (cell-cell contact; PMID 24223577)
CLEC2L -> KLRB1 (cell-cell contact; PMID 24223577)
CLEC1B -> KLRB1 (cell-cell contact; PMID 24223577)

Ligand-side genes: CD69 (Early activation antigen CD69); CLEC1B (C-type lectin domain family 1 member B); CLEC2A (C-type lectin domain family 2 member A); CLEC2B (C-type lectin domain family 2 member B); CLEC2D (C-type lectin domain family 2 member D); CLEC2L (C-type lectin domain family 2 member L)
Receptor genes: KLRB1 (Killer cell lectin-like receptor subfamily B member 1)